MNXR168409: reaction in the MetaNetX namespace

Reaction: 1-hexadecanoyl-2-(9Z,12Z-octadecadienoyl)-sn-glycero-3-phosphocholine (MNXM1107143) + 1-hexadecanoyl-sn-glycero-3-phosphoethanolamine (MNXM32511) = 1-hexadecanoyl-sn-glycero-3-phosphocholine (MNXM1107742) + 1-hexadecanoyl-2-(9Z,12Z-octadecadienoyl)-sn-glycero-3-phosphoethanolamine (MNXM32503)
Mass and charge balanced.
Compounds:
- 1-hexadecanoyl-2-(9Z,12Z-octadecadienoyl)-sn-glycero-3-phosphocholine (MNXM1107143; chebi:73002), C42H80NO8P, charge 0, SMILES CCCCC/C=C\C/C=C\CCCCCCCC(=O)O[C@H](COC(=O)CCCCCCCCCCCCCCC)COP(=O)([O-])OCC[N+](C)(C)C
- 1-hexadecanoyl-sn-glycero-3-phosphoethanolamine (MNXM32511; chebi:73004), C21H44NO7P, charge 0, SMILES CCCCCCCCCCCCCCCC(=O)OC[C@@H](O)COP(=O)([O-])OCC[NH3+]
- 1-hexadecanoyl-sn-glycero-3-phosphocholine (MNXM1107742; chebi:72998), C24H50NO7P, charge 0, SMILES CCCCCCCCCCCCCCCC(=O)OC[C@@H](O)COP(=O)([O-])OCC[N+](C)(C)C
- 1-hexadecanoyl-2-(9Z,12Z-octadecadienoyl)-sn-glycero-3-phosphoethanolamine (MNXM32503; chebi:73008), C39H74NO8P, charge 0, SMILES CCCCC/C=C\C/C=C\CCCCCCCC(=O)O[C@H](COC(=O)CCCCCCCCCCCCCCC)COP(=O)([O-])OCC[NH3+]

The same reaction in each source database:
- Rhea 43820: 1-hexadecanoyl-2-(9Z,12Z-octadecadienoyl)-sn-glycero-3-phosphoethanolamine + 1-hexadecanoyl-sn-glycero-3-phosphocholine = 1-hexadecanoyl-2-(9Z,12Z-octadecadienoyl)-sn-glycero-3-phosphocholine + 1-hexadecanoyl-sn-glycero-3-phosphoethanolamine
